Relations of Homo sapiens CBX3P9 in Comparative Toxicogenomics Database, through Pathway Commons

CBX3P9 is affected by perfluorooctane-1-sulfonic acid [PMID 27153767].